Pathway figure: A medium-complexity representation of the yeast glycolytic pathway ()
Paper: Structural kinetic modeling of metabolic networks. Ralf Steuer, et al. Proc Natl Acad Sci U S A. 2006 Aug 8;103(32):11868-11873. PMC1524928, F2

Caption: A medium-complexity representation of the yeast glycolytic pathway (). The system consists of eight metabolites and eight reactions. The main regulatory step is the phosphofructokinase (PFK), here combined with the hexokinase (HK) reaction into the reaction rate ν1. Although PFK is known to have several effectors, we only consider the inhibition by its substrate ATP () (see Supporting Appendix for further details). Glc, glucose; FBP, fructose-1,6-biphosphate; TP, pool of triosephosphates; BPG, 1,3-biphosphoglycerate; Pyr, pool of pyruvate and acetaldehyde; EtOH, ethanol. Glc and EtOH are assumed to be the external source and sink, respectively.
